Compound: Homoamino acid
KEGG compound C17266

[Properties]
* Formula: C3H6NO2R

[Reactions]
* Aliphatic oxo acid + Amino acid <=> Homoamino acid + 2-Oxo acid (R08683, EC 2.6.1.-)
* Amino acid <=> Homoamino acid (R08792)

[Comment]
* Generic compound in reaction hierarchy
* Chain-elongationed amino acid

[Cross-references]
* PubChem: 96023673
* ChEBI: 80997
